NOTCH2 Activation and Transmission of Signal to the Nucleus

Organism: Homo sapiens
Source: Reactome R-HSA-2979096

Similar to NOTCH1, NOTCH2 is activated by Delta-like and Jagged ligands (DLL/JAG) expressed in trans on a neighboring cell (Shimizu et al. 1999, Shimizu et al. 2000, Hicks et al. 2000, Ji et al. 2004). The activation triggers cleavage of NOTCH2, first by ADAM10 at the S2 cleavage site (Gibb et al. 2010, Shimizu et al. 2000), then by gamma-secretase at the S3 cleavage site (Saxena et al. 2001, De Strooper et al. 1999), resulting in the release of the intracellular domain of NOTCH2, NICD2, into the cytosol. NICD2 subsequently traffics to the nucleus where it acts as a transcription regulator.
While DLL and JAG ligands are well established, canonical NOTCH2 ligands, there is limited evidence that NOTCH2, similar to NOTCH1, can be activated by CNTN1 (contactin 1), a protein involved in oligodendrocyte maturation (Hu et al. 2003). MDK (midkine), which plays an important role in epithelial to mesenchymal transition, can also activate NOTCH2 signaling and is able to bind to the extracellular domain of NOTCH2, but the exact mechanism of MDK-induced NOTCH2 activation has not been elucidated (Huang et al. 2008, Gungor et al. 2011).
PMID: 10206645, 18469519, 20156974, 10934472, 14567914, 11518718, 15569487, 10958687, 21632553, 10551863

Parent pathway: Signaling by NOTCH2

Steps, following the curated links (steps without a link are placed after those that make their inputs):

(1) DLL4 binds NOTCH2
Equation: DLL4 + NTM-NEC 2 heterodimer => DLL4:NOTCH2
Takes place in: plasma membrane
Positive regulators: NOTCH2NLB,(NOTCH2NLA,NOTCH2NLC) [extracellular region]
DLL4, expressed on a neighboring cell, binds NOTCH2 receptor and activates NOTCH2 intracellular signaling. The study used recombinant NOTCH2 and DLL4, exogenously expressed in Chinese hamster ovary cells. The species origin of NOTCH2 and DLL4 is not specified in the manuscript by Ji et al. 2004. The impact of fringe-mediated modification of NOTCH2 on activation by DLL4 has not been examined.
NOTCHNLs, highly similar human-specific proteins encoded by Hominidae-specific NOTCH2NLA, NOTCH2NLB, and NOTCH2NLC genes that originate from the partial duplication of the NOTCH2 gene, stimulate NOTCH signaling (Fiddes et al. 2018, Suzuki et al. 2018) both in the presence and absence of the in trans DLL4 ligand (Fiddes et al. 2018). As a recombinant NOTCH2NLB was used in functional studies, NOTCH2NLB is annotated as a set member, while NOTCH2NLA and NOTCH2NLC are annotated as set candidates in this reaction showing the binding of DLL4 to NOTCH2. Although NOTCH1, NOTCH2, and NOTCH3 reporters were used to measure NOTCHNL-mediated activation of NOTCH signaling, the activity of NOTCH2NLs is only shown in the context of NOTCH2 signaling for several reasons. NOTCH2NLs are co-expressed with NOTCH2 due to promoter region of NOTCH2 being part of the duplicated segment (Fiddes et al. 2018, Suzuki et al. 2018), they likely act in cis, and are they are most similar in sequence to NOTCH2.
Where:
  NTM-NEC 2 heterodimer = complex of NOTCH2(1582-2471), 18xFucT-16xGlcS-FucS-NOTCH2(26-1581)
  18xFucT-16xGlcS-FucS-NOTCH2(26-1581): with O-fucosyl-L-threonine at 78, O-fucosyl-L-threonine at 120, O-fucosyl-L-threonine at 158, O-fucosyl-L-threonine at 197, O-fucosyl-L-threonine at 235, O-fucosyl-L-threonine at 314, O-fucosyl-L-threonine at 352, O-fucosyl-L-threonine at 470, O-fucosyl-L-threonine at 696, O-fucosyl-L-threonine at 771, O-fucosyl-L-threonine at 809, O-fucosyl-L-serine at 925, O-fucosyl-L-threonine at 963, O-fucosyl-L-threonine at 1001, O-fucosyl-L-threonine at 1039, O-fucosyl-L-threonine at 1077, O-fucosyl-L-threonine at 1163, O-fucosyl-L-threonine at 1201, O-fucosyl-L-threonine at 1318, O-glucosyl-L-serine at 150, O-glucosyl-L-serine at 381, O-glucosyl-L-serine at 462, O-glucosyl-L-serine at 500, O-glucosyl-L-serine at 538, O-glucosyl-L-serine at 613, O-glucosyl-L-serine at 651, O-glucosyl-L-serine at 688, O-glucosyl-L-serine at 726, O-glucosyl-L-serine at 763, O-glucosyl-L-serine at 801, O-glucosyl-L-serine at 879, O-glucosyl-L-serine at 955, O-glucosyl-L-serine at 1031, O-glucosyl-L-serine at 1155, O-glucosyl-L-serine at 1270
  DLL4:NOTCH2 = complex of DLL4, NTM-NEC 2 heterodimer
  NOTCH2NLB,(NOTCH2NLA,NOTCH2NLC) = any of NOTCH2NLB, NOTCH2NLA, NOTCH2NLC
PMID: 29856955, 29856954, 15569487
Follows, from another pathway: Mature NOTCH heterodimer traffics to the plasma membrane (in Pre-NOTCH Processing in Golgi)
Next: step 5

(2) JAG2 binds NOTCH2
Equation: JAG2 + NTM-NEC 2 heterodimer => JAG2:NOTCH2
Takes place in: plasma membrane
Positive regulators: NOTCH2NLB,(NOTCH2NLA,NOTCH2NLC) [extracellular region]
JAG2, expressed on a neighboring cell, binds NOTCH2 and activates intracellular NOTCH2 signaling (Shimizu et al. 2000).
NOTCHNLs, highly similar human-specific proteins encoded by Hominidae-specific NOTCH2NLA, NOTCH2NLB, and NOTCH2NLC genes that originate from the partial duplication of the NOTCH2 gene, stimulate NOTCH signaling (Fiddes et al. 2018, Suzuki et al. 2018) both in the presence and absence of the in trans JAG2 ligand (Fiddes et al. 2018). As a recombinant NOTCH2NLB was used in functional studies, NOTCH2NLB is annotated as a set member, while NOTCH2NLA and NOTCH2NLC are annotated as set candidates in this reaction showing the binding of JAG2 to NOTCH2. Although NOTCH1, NOTCH2, and NOTCH3 reporters were used to measure NOTCHNL-mediated activation of NOTCH signaling, the activity of NOTCH2NLs is only shown in the context of NOTCH2 signaling for several reasons. NOTCH2NLs are co-expressed with NOTCH2 due to promoter region of NOTCH2 being part of the duplicated segment (Fiddes et al. 2018, Suzuki et al. 2018), they likely act in cis, and are they are most similar in sequence to NOTCH2.
Where:
  JAG2:NOTCH2 = complex of JAG2, NTM-NEC 2 heterodimer
PMID: 29856955, 29856954, 10958687
Follows, from another pathway: Mature NOTCH heterodimer traffics to the plasma membrane (in Pre-NOTCH Processing in Golgi)
Next: step 5

(3) DLL1 binds NOTCH2
Equation: NOTCH2/Fringe-modified NOTCH2 + DLL1 => DLL1:NOTCH2
Takes place in: plasma membrane
Positive regulators: NOTCH2NLB,(NOTCH2NLA,NOTCH2NLC) [extracellular region]
DLL1, expressed on the surface of a neighboring cell, binds NOTCH2 and activates NOTCH2-mediated intracellular signaling (Shimizu et al. 2000). Modification of NOTCH2 extracellular domain by fringe enzymes enhances NOTCH2 activation by DLL1 (Hicks et al. 2000). Activation of NOTCH2 signaling by DLL1 may regulate regeneration and proliferation of renal tubules during acute kidney injury (Kobayashi et al. 2008).
NOTCHNLs, highly similar human-specific proteins encoded by Hominidae-specific NOTCH2NLA, NOTCH2NLB, and NOTCH2NLC genes that originate from the partial duplication of the NOTCH2 gene, stimulate NOTCH signaling (Fiddes et al. 2018, Suzuki et al. 2018) both in the presence and absence of the in trans DLL1 ligand (Fiddes et al. 2018). As a recombinant NOTCH2NLB was used in functional studies, NOTCH2NLB is annotated as a set member, while NOTCH2NLA and NOTCH2NLC are annotated as set candidates in this reaction describing the binding of DLL1 to NOTCH2. Although NOTCH1, NOTCH2, and NOTCH3 reporters were used to measure NOTCHNL-mediated activation of NOTCH signaling, the activity of NOTCH2NLs is only shown in the context of NOTCH2 signaling for several reasons. NOTCH2NLs are co-expressed with NOTCH2 due to promoter region of NOTCH2 being part of the duplicated segment (Fiddes et al. 2018, Suzuki et al. 2018), they likely act in cis, and are they are most similar in sequence to NOTCH2.
Where:
  NOTCH2/Fringe-modified NOTCH2 = any of NTM-NEC 2 heterodimer, Fringe-modified NOTCH2
  Fringe-modified NOTCH2 = complex of NOTCH2(1582-2471), FRINGE-modified NOTCH2 Extracellular Fragment (NECD2)
  FRINGE-modified NOTCH2 Extracellular Fragment (NECD2): with O-fucosyl-L-threonine at 78, O-fucosyl-L-threonine at 120, O-fucosyl-L-threonine at 158, O-fucosyl-L-threonine at 197, O-fucosyl-L-threonine at 235, O-fucosyl-L-threonine at 314, O-fucosyl-L-threonine at 352, O-fucosyl-L-threonine at 470, O-fucosyl-L-threonine at 696, O-fucosyl-L-threonine at 771, O-fucosyl-L-threonine at 809, O-fucosyl-L-serine at 925, O-fucosyl-L-threonine at 963, O-fucosyl-L-threonine at 1001, O-fucosyl-L-threonine at 1039, O-fucosyl-L-threonine at 1077, O-fucosyl-L-threonine at 1163, O-fucosyl-L-threonine at 1201, O-fucosyl-L-threonine at 1318, O-glucosyl-L-serine at 150, O-glucosyl-L-serine at 381, O-glucosyl-L-serine at 462, O-glucosyl-L-serine at 500, O-glucosyl-L-serine at 538, O-glucosyl-L-serine at 613, O-glucosyl-L-serine at 651, O-glucosyl-L-serine at 688, O-glucosyl-L-serine at 726, O-glucosyl-L-serine at 763, O-glucosyl-L-serine at 801, O-glucosyl-L-serine at 879, O-glucosyl-L-serine at 955, O-glucosyl-L-serine at 1031, O-glucosyl-L-serine at 1155, O-glucosyl-L-serine at 1270, O-fucosyl-L-threonine
  DLL1:NOTCH2 = complex of NOTCH2/Fringe-modified NOTCH2, DLL1
PMID: 29856955, 10934472, 18418349, 29856954, 10958687, 1840698
Follows, from another pathway: Mature NOTCH heterodimer traffics to the plasma membrane (in Pre-NOTCH Processing in Golgi); Transport of fringe-modified NOTCH to plasma membrane (in Pre-NOTCH Processing in Golgi)
Next: step 5

(4) JAG1 binds NOTCH2
Equation: NOTCH2/Fringe-modified NOTCH2 + JAG1 => JAG1:NOTCH2
Takes place in: plasma membrane
Positive regulators: NOTCH2NLB,(NOTCH2NLA,NOTCH2NLC) [extracellular region]
JAG1, expressed on a neighboring cell, binds NOTCH2 and activates intracellular NOTCH2 signaling (Shimizu et al. 1999, Shimizu et al. 2000). In contrast to NOTCH1, where fringe-mediated modification reduces the affinity of JAG1 for NOTCH1, it seems that fringe-mediated modification of NOTCH2 extracellular domain enhances activation of NOTCH2 signaling by JAG1 (Hicks et al. 2000).
JAG1-NOTCH2 signaling axis is affected in Alagille syndrome (AGS), a dominant congenital disorder characterized by hepatic bile duct abnormalities, as well as craniofacial, heart and kidney defects (Alagille et al. 1975, Habib et al. 1987). AGS is predominantly caused by mutations in JAG1 (Oda et al. 1997, Li et al. 1997) and less frequently by mutations in NOTCH2 (McDaniell et al. 2006).
JAG1 and NOTCH2 are expressed in kidney glomeruli and JAG1-NOTCH2 signaling plays an important role in kidney development, as shown in mice mutant for JAG1 or NOTCH2 or both (McCright et al. 2001, McCright et al. 2002).
NOTCHNLs, highly similar human-specific proteins encoded by Hominidae-specific NOTCH2NLA, NOTCH2NLB, and NOTCH2NLC genes that originate from the partial duplication of the NOTCH2 gene, stimulate NOTCH signaling (Fiddes et al. 2018, Suzuki et al. 2018) both in the presence and absence of the in trans DLL1, DLL4, and JAG2 ligands (Fiddes et al. 2018). JAG1 ligand was not directly studied in this context, but the regulation is inferred from the positive regulation of JAG2-stimulated NOTCH signaling. As a recombinant NOTCH2NLB was used in functional studies, NOTCH2NLB is annotated as a set member, while NOTCH2NLA and NOTCH2NLC are annotated as set candidates in this reaction showing the binding of JAG1 to NOTCH2. Although NOTCH1, NOTCH2, and NOTCH3 reporters were used to measure NOTCHNL-mediated activation of NOTCH signaling, the activity of NOTCH2NLs is only shown in the context of NOTCH2 signaling for several reasons. NOTCH2NLs are co-expressed with NOTCH2 due to promoter region of NOTCH2 being part of the duplicated segment (Fiddes et al. 2018, Suzuki et al. 2018), they likely act in cis, and are they are most similar in sequence to NOTCH2.
Where:
  JAG1:NOTCH2 = complex of NOTCH2/Fringe-modified NOTCH2, JAG1
PMID: 9207787, 29856955, 10934472, 803282, 9207788, 11861489, 29856954, 10958687, 3153318, 16773578, 10551863, 11171333
Follows, from another pathway: Mature NOTCH heterodimer traffics to the plasma membrane (in Pre-NOTCH Processing in Golgi); Transport of fringe-modified NOTCH to plasma membrane (in Pre-NOTCH Processing in Golgi)
Next: step 5

(5) Ubiquitination of DLL/JAG ligands upon binding to NOTCH2
Equation: NOTCH2:DSL [plasma membrane] + ubiquitin [cytosol] => Ub-DLL/JAG:NOTCH2 [plasma membrane]
Catalysed by: MIB/NEURL [cytosol], ubiquitin-protein transferase activity (EC 6.3.2.19)
NOTCH ligands DLL1, DLL4, JAG1 and JAG2 undergo ubiquitination and endocytosis after binding NOTCH2 in trans. Integrity of the intracellular domain of DLL1 was shown to be essential for the successful release of NOTCH2 intracellular domain, NICD2, in response to DLL1 binding (Shimizu et al. 2002). In Drosophila, ubiquitination of Delta and Serrate ligands is performed by either Mindbomb or Neuralized ubiquitin ligase. In mammals, there are two Mindbomb homologues, MIB1 and MIB2 and two Neuralized homologues, NEURL (also known as NEUR1) and NEURL1B (also known as NEUR2). Although both Mib1 and Mib2 ubiquitinate Delta (Koo et al. 2005), only Mib1 was shown to be essential for normal development in mice, with Mib1 deficient mice exhibiting typical Notch deficiency phenotypes (Koo et al. 2007). This could be due to different expression patterns of Mib1 and Mib2. While Mib1 is abundantly expressed in embryos and adult tissues, Mib2 expression is limited to adult tissues only (Koo et al. 2005). Mouse Neurl was directly shown to ubiquitinate Jag1 but not other Notch ligands in vitro. N-terminal myristoylation targets Neurl to the plasma membrane and this is a prerequisite for Jag1 internalization (Koutelou et al. 2008). Mouse Neurl1b was shown to directly bind and ubiquitinate recombinant Xenopus Delta and to cooperate with Mib1 in Delta endocytosis (Song et al. 2006). Ubiquitination of NOTCH ligands by MIB and NEURL ubiquitin ligases triggers ligand endocytosis. Drosophila Neuralized needs to interact with membrane phosphoinositides through its phosphoinositide-binding motif to trigger endocytosis of ubiquitinated Delta (Skwarek et al. 2007). The pulling force model states that the endocytosis of ubiquitinated Notch ligands mechanically pulls the ligand-bound Notch receptor, exposing the S2 cleavage site and resulting in Notch receptor cleavage by ADAM10 and/or ADAM17 metalloproteases (Itoh et al. 2003). Using a cell-bead optical tweezers system to measure rupture force specific for cells expressing Dll1 bound to laser trapped Notch1 beads, it was shown that the mechanical force required for the activation of Notch signaling depends on ligand ubiquitination and subsequent clathrin-mediated endocytosis that involves dynamin, epsins and actin (Meloty-Kapella et al. 2012). Ligand endocytosis and recycling does not directly influence Dll1 and Notch1 interaction, except that it regulates the amount of ligand on the cell surface that is available to activate Notch (Shergill et al. 2012).
Where:
  NOTCH2:DSL = any of DLL1:NOTCH2, DLL4:NOTCH2, JAG1:NOTCH2, JAG2:NOTCH2
  ubiquitin = any of RPS27A(1-76), UBA52(1-76), UBB(1-76), UBB(77-152), UBB(153-228), UBC(1-76), UBC(77-152), UBC(153-228), UBC(229-304), UBC(305-380), UBC(381-456), UBC(457-532), UBC(533-608), UBC(609-684)
  Ub-DLL/JAG:NOTCH2 = complex of NOTCH2:DSL, ubiquitin
  MIB/NEURL = any of MIB1, MIB2, NEURL (NEURL1), NEURL1B
PMID: 18043734, 11740940, 12530964, 18077452, 17003037, 11823422, 15760269, 22658935, 22658936, 15829515, 16093323, 15824097
Next: step 6

(6) NOTCH2-ligand complex is cleaved to produce NEXT2
Equation: Ub-DLL/JAG:NOTCH2 => NOTCH2 fragment:DSL + NOTCH2(1666-2471)
Takes place in: plasma membrane
Catalysed by: ADAM10:Zn2+, metallopeptidase activity
Ligand binding induces a conformational change in NOTCH2, through mechanical pulling of NOTCH triggered by endocytosis of the receptor-attached ligand (Meloty-Kapella et al. 2012). This conformational change exposes the S2 site in the extracellular region of NOTCH2 and results in cleavage of NOTCH2 by ADAM10 metalloprotease (Gibb et al. 2010, Groot et al. 2014), generating the membrane-anchored NOTCH2 fragment NEXT2 (Shimizu et al. 2000). The extracellular NOTCH2 portion remains attached to the ligand presented on the plasma membrane of a neighboring cell.
Where:
  NOTCH2 fragment:DSL = complex of DSL, NOTCH2(1582-1665), ubiquitin
  DSL = any of DLL1, DLL4, JAG1, JAG2
  ADAM10:Zn2+ = complex of ADAM10, Zn2+
PMID: 24842903, 20156974, 22658936, 10958687
Next: step 7

(7) NEXT2 is cleaved to produce NICD2
Equation: NOTCH2(1666-2471) [plasma membrane] => NOTCH2(1697-2471) [cytosol] + NOTCH2(1666-1696) [plasma membrane]
Catalysed by: gamma-secretase complex [plasma membrane], aspartic-type endopeptidase activity (active unit: PSEN) (EC 3.4.23.-)
NEXT2 fragment of NOTCH2 is further cleaved at the S3 site by the gamma-secretase complex, which releases the intracellular domain NICD2 into the cytosol (Saxena et al. 2001, De Strooper et al. 1999, Schroeter et al. 1998, Fortini 2002).
Where:
  gamma-secretase complex = complex of NCSTN, APH-1, PSEN, PSENEN
  APH-1 = any of APH1B, APH1A
  PSEN = any of PSEN2, PS1
  PSEN2 = complex of PSEN2(298-448), PSEN2(1-297)
  PS1 = complex of PSEN1(299-467), PSEN1(1-298)
PMID: 24842903, 10206645, 12209127, 11518718, 9620803
Next: step 8

(8) NICD2 traffics to the nucleus
Equation: NOTCH2(1697-2471) [cytosol] => NOTCH2(1697-2471) [nucleoplasm]
The cytosolic NICD2 translocates to the nucleus.
PMID: 9604939, 9651681
Leads on, in another pathway, to: NICD2 binds RBPJ and MAML in the nucleus (in NOTCH2 intracellular domain regulates transcription)

(9) NOTCH2 binds CNTN1
Equation: CNTN1 + NTM-NEC 2 heterodimer => CNTN1:NOTCH2
Takes place in: plasma membrane
CNTN1 (F3, contactin-1) is a neuronal cell adhesion protein that can bind and activate NOTCH2, as well as NOTCH1, and these interactions are thought to play a role in oligodendrocyte maturation. While NOTCH1 activation by CNTN1 was shown to be deltex-dependent, the involvement of deltex in CNTN1-mediated activation of NOTCH2, although likely, has not been examined (Hu et al. 2003).
Where:
  CNTN1:NOTCH2 = complex of CNTN1, NTM-NEC 2 heterodimer
PMID: 14567914
Follows, from another pathway: Mature NOTCH heterodimer traffics to the plasma membrane (in Pre-NOTCH Processing in Golgi)
Next: step 10

(10) Gamma-secretase cleaves CNTN1:NOTCH2 to release NICD2
Equation: CNTN1:NOTCH2 [plasma membrane] => NOTCH2(1697-2471) [cytosol]
Positive regulators: gamma-secretase complex [plasma membrane]
Binding of CNTN1 to NOTCH2 results in release of the intracellular domain of NOTCH2, NICD2 in a gamma-secretase-dependent way. The role of ADAM10 metalloprotease in this process has not been directly examined (Hu et al. 2003).
PMID: 14567914

(11) NOTCH2NLB, (NOTCH2NLA, NOTCH2NLC) bind DLL1, (DLL4, JAG1, JAG2)
Equation: DLL1, (DLL4, JAG1, JAG2) [plasma membrane] + NOTCH2NLB,(NOTCH2NLA,NOTCH2NLC) [extracellular region] => NOTCH2NLB,(NOTCH2NLA,NOTCH2NLC):DLL1, (DLL4, JAG1, JAG2) [plasma membrane]
The mechanism of NOTCH2NL-mediated regulation of NOTCH signaling has not been fully elucidated. Two studies have shown that NOTCHNLs stimulate NOTCH signaling (Fiddes et al. 2018, Suzuki et al. 2018), while one study has reported that NOTCH2NLA inhibits NOTCH signaling (Duan et al. 2004). NOTCH2NLB was reported to co-immunoprecipitate with DLL1, a NOTCH ligand previously shown to be involved in cortical neurogenesis, and to decrease the availability of DLL1 for binding NOTCH (Suzuki et al. 2018). The interaction between NOTCH2NLs and DLL/JAG ligands is supported by structural properties of NOTCH2NLs, namely their NOTCH2-derived EGF repeats, knowing that EGF repeats enable the interaction between NOTCH receptors and DLL/JAG ligands. The interaction between DLL/JAG ligands and NOTCH receptors activates NOTCH signaling when it occurs in trans (when interacting DLL/JAG ligands and NOTCH receptors are expressed on the surface of neighboring cells), and inhibits NOTCH signaling when it occurs in cis (when interacting DLL/JAG ligands and NOTCH receptors are expressed on the surface of the same cell) (Cordle et al. 2008, Sprinzak et al. 2010). In cis (cell autonomously), Dll1 expression is known to promote neuronal fate and decrease self-renewal of neuronal progenitors in the mouse cortex (Kawaguchi et al. 2008). Dll1 overexpression leads to a decreased proportion of progenitor cells in the ventricular zone with a corresponding increase in neurons in the cortical plate in the developing mouse cortex, which is completely blocked by NOTCH2NLB co-expression, demonstrating that NOTCH2NLB directly inhibits DLL1 function in cis (Suzuki et al. 2018). Co-transfection of NOTCH2NLA and NOTCH2NLB expression constructs with NOTCH1-, NOTCH2-, or NOTCH3-GAL4 reporters (NOTCH4 was not tested in this context) increases reporter activity, both in the absence and presence of JAG2, DLL1, or DLL4 ligands (JAG1 was not tested in this context), suggesting the NOTCH2NLs positively regulate NOTCH signaling (Fiddes et al. 2018), and that NOTCH2NLs can likely bind other DLL/JAG ligands besides DLL1. NOTCH2NLB is more potent than NOTCH2NLA in the activation of the NOTCH2-GAL4 reporter in the presence of the JAG2 ligand (Fiddes et al. 2018). Overexpression of NOTCH1 intracellular domain (NICD1) in hESC-derived cortical progenitors has a similar effect as NOTCH2NLB overexpression (Suzuki et al. 2018), and both overexpressed NICD1 and overexpressed NOTCH2NLB lead to upregulation of the NOTCH target gene HES1 (Suzuki et al. 2018).
In contradiction to these recent reports, and earlier study reported that the co-expression of NOTCH2NLA with either NOTCH1 or NOTCH2 in HeLa cells repressed their transcriptional activity measured by the expression of a luciferase reporter under the control of the promoter of the NOTCH target gene HES1 (Duan et al. 2004).
NOTCH2NLs may also regulate NOTCH signaling by directly interacting with NOTCH receptors through EGF repeats. In vitro, recombinant NOTCH2NLB co-immunoprecipitates with recombinant NOTCH2 and vice versa (Fiddes et al. 2018).
Where:
  DLL1, (DLL4, JAG1, JAG2) = any of DLL1, DLL4, JAG1, JAG2
  NOTCH2NLB,(NOTCH2NLA,NOTCH2NLC):DLL1, (DLL4, JAG1, JAG2) = complex of DLL1, (DLL4, JAG1, JAG2), NOTCH2NLB,(NOTCH2NLA,NOTCH2NLC)
PMID: 18660822, 20418862, 29856955, 18997111, 29856954, 14673143
Follows, from another pathway: Translation of NOTCH2NLA mRNA (in Expression of NOTCH2NL genes); Translation of NOTCH2NLB mRNA (in Expression of NOTCH2NL genes); Translation of NOTCH2NLC mRNA (in Expression of NOTCH2NL genes)

(12) NOTCH2 binds DLL/JAG ligand in cis
Equation: DSL + NTM-NEC 2 heterodimer => NOTCH2:DLL/JAG
Takes place in: plasma membrane
Negative regulators: NOTCH2NLB,(NOTCH2NLA,NOTCH2NLC) [extracellular region]
Based on findings in Drosophila (Cordle et al. 2008) and in mammalian cell culture where human NOTCH1 and rat Dll1 were used (Sprinzak et al. 2010), binding of NOTCH2 to DLL/JAG ligands expressed in the same cells (in cis) is expected to block NOTCH2 activation by DLL/JAG ligands expressed on neighboring cells (in trans). Cis-inhibiton of NOTCH signaling can amplify small differences in NOTCH and DLL/JAG levels between neighboring cells.
Where:
  NOTCH2:DLL/JAG = complex of DSL, NTM-NEC 2 heterodimer
PMID: 18660822, 20418862
Follows, from another pathway: Mature NOTCH heterodimer traffics to the plasma membrane (in Pre-NOTCH Processing in Golgi)

(13) NOTCH2 binds MDK
Equation: MDK homodimer [extracellular region] + NTM-NEC 2 heterodimer [plasma membrane] => MDK:NOTCH2 [plasma membrane]
MDK (Midkine, MK) is a secreted, heparin-binding growth factor that acts as a homodimer (Iwasaki et al. 1997). Both the full-length and the C-terminal region of MDK can bind the N-terminus of NOTCH2. In the presence of MDK, NICD2 accumulates in the nucleus in a dose-dependent fashion and epithelial-to-mesenchymal-transition (EMT) morphological changes are induced through a mechanism that has not been fully elucidated (Huang et al. 2008, Gungor et al. 2011).
Where:
  MDK homodimer = complex of 2 MDK
  MDK:NOTCH2 = complex of MDK homodimer, NTM-NEC 2 heterodimer
PMID: 18469519, 9384573, 21632553
Follows, from another pathway: Mature NOTCH heterodimer traffics to the plasma membrane (in Pre-NOTCH Processing in Golgi)

Members (25): ADAM10, APH1A, APH1B, CNTN1, DLL1, DLL4, JAG1, JAG2, MDK, MIB1, MIB2, NCSTN, NEURL1, NEURL1B, NOTCH2, NOTCH2NLA, NOTCH2NLB, NOTCH2NLC, PSEN1, PSEN2, PSENEN, RPS27A, UBA52, UBB, UBC